Pathway figure: uPAR: An Essential Factor for Tumor Development
Paper: uPAR: An Essential Factor for Tumor Development. Tao Lv, et al. J Cancer. 2021;12(23):7026-7040. PMC8558663, F6
Possible Homo sapiens genes, matched automatically to the figure's text: PLAU, PRAP1, PLAUR, HIF1A, MTOR, PIK3CA, PIK3CB, PIK3CD, PIK3CG, PIK3R3, PIK3R4, PIK3R5, PIK3R6, PIK3R1, PIK3R2, PKM, PKLR

Caption: The regulatory network of uPAR in glycolysis. Hypoxia can enhance the expression of endogenous uPAR in a HIF-1α dependent manner. Inhibition of uPAR with siRNA or uncoupling of uPAR from integrin-linked tyrosine receptors (IL-TKRs) inhibits the PI3K/AKT/mTOR/HIF-1α signaling pathway, resulting in impaired glucose uptake and a reduction in PKM2 and other glycolytic enzymes, thereby controlling the metabolism of cancer cells.
